Regulated entity: CLIP2
Type: protein
Organism: Homo sapiens
Identifier: Q9UDT6
Protein name: CAP-Gly domain-containing linker protein 2

Curated causal relations that act on it:
1. CLASP1 (CLIP-associating protein 1) up-regulates the activity of CLIP2 by binding.
  Evidence (PMID 15631994; Homo sapiens, HeLa cell): CLIP-associating protein (CLASP) 1 and CLASP2 are mammalian microtubule (MT) plus-end binding proteins, which associate with CLIP-170 and CLIP-115. We demonstrate that the middle part of CLASPs binds directly to EB1 and to MTs.   Both EB1- and cortex-binding domains of CLASP are required to promote MT stability.
2. CLASP2 (CLIP-associating protein 2) up-regulates the activity of CLIP2 by binding.
  Evidence (PMID 15631994; Homo sapiens, HeLa cell): CLIP-associating protein (CLASP) 1 and CLASP2 are mammalian microtubule (MT) plus-end binding proteins, which associate with CLIP-170 and CLIP-115. We demonstrate that the middle part of CLASPs binds directly to EB1 and to MTs.   Both EB1- and cortex-binding domains of CLASP are required to promote MT stability.